A biochemical reaction

Equation:
(R)-5,6-Dihydrothymine + H2O <=> (R)-3-Ureidoisobutyrate

Compounds:
* H2O (C00001, H2O)
* (R)-5,6-Dihydrothymine (C21028, C5H8N2O2)
* (R)-3-Ureidoisobutyrate (C21029, C5H10N2O3)

Substrate-product pairs:
* (R)-5,6-Dihydrothymine / (R)-3-Ureidoisobutyrate (RC00680)

Pathways:
* Pyrimidine metabolism (map00240)
* Metabolic pathways (map01100)

Modules:
* Pyrimidine degradation, uracil => beta-alanine, thymine => 3-aminoisobutanoate (M00046)

This reaction is (R)-5,6-dihydrothymine amidohydrolase.
KEGG reaction R03055

Enzymes:
* dihydropyrimidinase (EC 3.5.2.2)

Orthologs:
* dihydropyrimidinase (DPYS, dht, K01464): human DPYS; Arabidopsis PYD2; E. coli hyuA
